A KEGG ortholog group

[Reactions catalysed]
N-Citryl-spermidine + Spermidine + ATP <=> N8,N'8-Citryl-bis(spermidine) + AMP + Diphosphate (R12598)
N1-(3,4-Dihydroxybenzoyl)-N8-citryl spermidine + Spermidine + ATP <=> N1-(3,4-Dihydroxybenzoyl)-N8,N'8-citryl-bis(spermidine) + AMP + Diphosphate (R12599)

[Pathways]
Biosynthesis of various siderophores (map00975)
Metabolic pathways (map01100)
Biosynthesis of secondary metabolites (map01110)

[Modules]
Petrobactin biosynthesis, spermidine => petrobactin (M01060)

The ortholog described above: 3,4-dihydroxybenzoyl-citryl-spermidine/N-citryl-spermidine--spermidine ligase
KEGG ortholog K24109
Symbol: asbB
EC: 6.3.2.-

[Cross-references]
COG: COG4264

[References]
Oves-Costales D et al. Petrobactin biosynthesis: AsbB catalyzes condensation of spermidine with N8-citryl-spermidine and its N1-(3,4-dihydroxybenzoyl) derivative. Chem Commun (Camb) 4034-6 (2008) PMID:18758617
Lee JY et al. Biosynthetic analysis of the petrobactin siderophore pathway from Bacillus anthracis. J Bacteriol 189:1698-710 (2007) PMID:17189355
